# Ramipril Drug Metabolism Action Pathway (PW144309)

Organism: Homo sapiens
Category: Drug Action

## Compounds and other labels in the diagram
Ramipril